# KDM4F
Type: protein
Organism: Homo sapiens
Identifier: A0A1W2PPD8
Protein name: Probable lysine-specific demethylase 4F

Curated causal relations that act on it:
2-oxoglutarate(2-) (small molecule) up-regulates the activity of KDM4F by chemical activation.
  Evidence (PMID 29981745): Histone lysine demethylases (KDMs) are 2-oxoglutarate-dependent dioxygenases (2-OGDDs) that regulate gene expression by altering chromatin structure.  2-OG is a central intermediate of the Krebs cycle, where it is produced by isocitrate dehydrogenase (IDH) isoenzymes 2 and 3.